obeticholic acid (part 2 of 2)
Mus musculus, Comparative Toxicogenomics Database, MeSH C464660

- obeticholic acid inhibits the reaction [[[Methionine deficiency co-treated with Choline deficiency] results in decreased fatty acid homeostasis] which results in increased abundance of Fatty Acids, Nonesterified], in Liver (PMID 30745416)
- obeticholic acid inhibits the reaction [Dietary Fats results in decreased glucose homeostasis], in Serum (PMID 30745416)
- obeticholic acid inhibits the reaction [[Dietary Fats results in decreased glucose homeostasis] which results in increased abundance of Blood Glucose], in Serum (PMID 30745416)
- obeticholic acid inhibits the reaction [Dietary Fats results in increased glutathione metabolic process], in Kidney (PMID 26655953)
- obeticholic acid inhibits the reaction [Palmitic Acid results in increased glutathione metabolic process], in Kidney Tubules, Proximal, Epithelial Cells, Cells, Cultured (PMID 26655953)
- obeticholic acid inhibits the reaction [Methamphetamine results in increased host-mediated regulation of intestinal microbiota composition], in Cecum (PMID 35688268)
- obeticholic acid inhibits the reaction [senecionine results in increased L-aspartate:2-oxoglutarate aminotransferase activity], in Serum (PMID 38703205)
- obeticholic acid inhibits the reaction [[Dietary Fats co-treated with Dextran Sulfate] results in increased leukocyte migration involved in inflammatory response], in Ileum (PMID 35439472)
- obeticholic acid inhibits the reaction [[Dietary Fats co-treated with Dextran Sulfate] results in increased leukocyte migration involved in inflammatory response], in Colon (PMID 35439472)
- obeticholic acid inhibits the reaction [[triptolide co-treated with Lipopolysaccharides] results in increased leukocyte migration involved in inflammatory response], in Liver (PMID 36328986)
- obeticholic acid inhibits the reaction [[[triptolide co-treated with Lipopolysaccharides] results in increased leukocyte migration involved in inflammatory response] which results in increased expression of MPO protein], in Liver (PMID 36328986)
- obeticholic acid inhibits the reaction [[Dietary Fats co-treated with Dextran Sulfate] results in increased lipid droplet formation], in Hepatocytes (PMID 35439472)
- obeticholic acid inhibits the reaction [Dietary Fats results in decreased lipid homeostasis], in Plasma (PMID 26655953)
- obeticholic acid inhibits the reaction [[Dietary Fats results in decreased lipid homeostasis] which results in increased abundance of Cholesterol], in Plasma (PMID 26655953)
- obeticholic acid inhibits the reaction [[Dietary Fats results in decreased lipid homeostasis] which results in increased abundance of Fatty Acids, Nonesterified], in Plasma (PMID 26655953)
- obeticholic acid inhibits the reaction [[Dietary Fats results in decreased lipid homeostasis] which results in increased abundance of Triglycerides], in Plasma (PMID 26655953)
- obeticholic acid results in increased lipid homeostasis, in Plasma (PMID 22918042)
- obeticholic acid results in increased lipid homeostasis, in Liver (PMID 22918042)
- [obeticholic acid results in increased lipid homeostasis] which results in decreased abundance of Cholesterol, in Plasma (PMID 22918042)
- [obeticholic acid results in increased lipid homeostasis] which results in decreased abundance of Cholesterol, in Liver (PMID 22918042)
- [obeticholic acid results in increased lipid homeostasis] which results in decreased abundance of Triglycerides, in Plasma (PMID 22918042)
- [obeticholic acid results in increased lipid homeostasis] which results in decreased abundance of Triglycerides, in Liver (PMID 22918042)
- obeticholic acid inhibits the reaction [Dietary Fats results in increased lipid oxidation], in Kidney (PMID 26655953)
- obeticholic acid inhibits the reaction [Dietary Fats results in increased lipid oxidation], in Liver (PMID 30745416)
- obeticholic acid inhibits the reaction [[Dietary Fats results in increased lipid oxidation] which results in increased abundance of 4-hydroxy-2-nonenal], in Kidney (PMID 26655953)
- obeticholic acid inhibits the reaction [[Dietary Fats results in increased lipid oxidation] which results in increased abundance of Lipid Peroxides], in Liver (PMID 30745416)
- obeticholic acid inhibits the reaction [[Methionine deficiency co-treated with Choline deficiency] results in increased lipid oxidation], in Liver (PMID 30745416)
- obeticholic acid inhibits the reaction [[[Methionine deficiency co-treated with Choline deficiency] results in increased lipid oxidation] which results in increased abundance of Lipid Peroxides], in Liver (PMID 30745416)
- obeticholic acid inhibits the reaction [[Methamphetamine affects lipopolysaccharide metabolic process] which results in increased abundance of Lipopolysaccharides], in Serum (PMID 36720452)
- obeticholic acid promotes the reaction [1-Naphthylisothiocyanate results in increased liver regeneration], in Liver (PMID 29660435)
- obeticholic acid inhibits the reaction [Methamphetamine results in increased MyD88-dependent toll-like receptor 4 signaling pathway], in Liver (PMID 35688268)
- obeticholic acid promotes the reaction [1-Naphthylisothiocyanate results in increased necrotic cell death], in Liver (PMID 36787806)
- obeticholic acid inhibits the reaction [Methamphetamine results in increased negative regulation of multicellular organism growth], in Body Regions (PMID 35688268)
- obeticholic acid inhibits the reaction [Dietary Fats results in increased positive regulation of apoptotic process], in Kidney (PMID 26655953)
- obeticholic acid inhibits the reaction [Palmitic Acid results in decreased positive regulation of ATP biosynthetic process], in Kidney Tubules, Proximal, Epithelial Cells, Cells, Cultured (PMID 26655953)
- obeticholic acid inhibits the reaction [Dietary Fats results in decreased positive regulation of autophagy], in Kidney (PMID 26655953)
- obeticholic acid inhibits the reaction [Palmitic Acid results in increased positive regulation of cell death], in Kidney Tubules, Proximal, Epithelial Cells, Cells, Cultured (PMID 26655953)
- obeticholic acid inhibits the reaction [Dietary Fats results in increased positive regulation of cholesterol import], in Liver (PMID 38103844)
- obeticholic acid results in increased positive regulation of cholesterol transport, in Feces (PMID 22918042)
- [obeticholic acid results in increased positive regulation of cholesterol transport] which results in increased abundance of Cholesterol, in Feces (PMID 22918042)
- obeticholic acid inhibits the reaction [Dietary Fats results in increased positive regulation of hydrogen peroxide biosynthetic process], in Kidney (PMID 26655953)
- obeticholic acid inhibits the reaction [Dietary Fats results in increased positive regulation of insulin secretion], in Serum (PMID 30745416)
- obeticholic acid results in decreased positive regulation of intestinal cholesterol absorption, in Plasma (PMID 22918042)
- obeticholic acid inhibits the reaction [Dietary Fats results in increased positive regulation of lipid storage], in Kidney (PMID 26655953)
- obeticholic acid inhibits the reaction [Palmitic Acid results in increased positive regulation of lipid storage], in Kidney Tubules, Proximal, Epithelial Cells, Cells, Cultured (PMID 26655953)
- obeticholic acid inhibits the reaction [Methamphetamine results in increased positive regulation of NF-kappaB transcription factor activity], in Liver (PMID 35688268)
- obeticholic acid inhibits the reaction [Palmitic Acid results in increased positive regulation of reactive oxygen species biosynthetic process], in Kidney Tubules, Proximal, Epithelial Cells, Cells, Cultured (PMID 26655953)
- obeticholic acid inhibits the reaction [[Dietary Fats co-treated with Dextran Sulfate] results in decreased protein lipidation], in Ileum (PMID 35439472)
- obeticholic acid inhibits the reaction [Methamphetamine results in decreased regulation of bile acid metabolic process], in Serum (PMID 35688268)
- obeticholic acid inhibits the reaction [Methamphetamine results in decreased regulation of bile acid metabolic process], in Liver (PMID 35688268)
- obeticholic acid inhibits the reaction [Methamphetamine results in decreased regulation of bile acid metabolic process], in Cecum (PMID 35688268)
- obeticholic acid inhibits the reaction [[Methamphetamine results in decreased regulation of bile acid metabolic process] which results in decreased abundance of 12-ketolithocholic acid], in Cecum (PMID 35688268)
- obeticholic acid inhibits the reaction [[Methamphetamine results in decreased regulation of bile acid metabolic process] which results in decreased abundance of 23-nordeoxycholic acid], in Cecum (PMID 35688268)
- obeticholic acid inhibits the reaction [[Methamphetamine results in decreased regulation of bile acid metabolic process] which results in decreased abundance of 3-oxocholan-24-oic acid], in Cecum (PMID 35688268)
- obeticholic acid inhibits the reaction [[Methamphetamine results in decreased regulation of bile acid metabolic process] which results in decreased abundance of allocholic acid], in Cecum (PMID 35688268)
- obeticholic acid inhibits the reaction [[Methamphetamine results in decreased regulation of bile acid metabolic process] which results in decreased abundance of Chenodeoxycholic Acid], in Cecum (PMID 35688268)
- obeticholic acid inhibits the reaction [[Methamphetamine results in decreased regulation of bile acid metabolic process] which results in decreased abundance of Deoxycholic Acid], in Cecum (PMID 35688268)
- obeticholic acid inhibits the reaction [[Methamphetamine results in decreased regulation of bile acid metabolic process] which results in decreased abundance of Glycochenodeoxycholic Acid], in Cecum (PMID 35688268)
- obeticholic acid inhibits the reaction [[Methamphetamine results in decreased regulation of bile acid metabolic process] which results in decreased abundance of Glycocholic Acid], in Cecum (PMID 35688268)
- obeticholic acid inhibits the reaction [[Methamphetamine results in decreased regulation of bile acid metabolic process] which results in decreased abundance of glycolithocholic acid], in Cecum (PMID 35688268)
- obeticholic acid inhibits the reaction [[Methamphetamine results in decreased regulation of bile acid metabolic process] which results in decreased abundance of hyodeoxycholic acid], in Cecum (PMID 35688268)
- obeticholic acid inhibits the reaction [[Methamphetamine results in decreased regulation of bile acid metabolic process] which results in decreased abundance of Lithocholic Acid], in Cecum (PMID 35688268)
- obeticholic acid inhibits the reaction [[Methamphetamine results in decreased regulation of bile acid metabolic process] which results in decreased abundance of muricholic acid], in Cecum (PMID 35688268)
- obeticholic acid inhibits the reaction [[Methamphetamine results in decreased regulation of bile acid metabolic process] which results in decreased abundance of sulfolithocholic acid], in Cecum (PMID 35688268)
- obeticholic acid inhibits the reaction [[Methamphetamine results in decreased regulation of bile acid metabolic process] which results in decreased abundance of Taurocholic Acid], in Cecum (PMID 35688268)
- obeticholic acid inhibits the reaction [[Methamphetamine results in decreased regulation of bile acid metabolic process] which results in decreased abundance of Taurodeoxycholic Acid], in Cecum (PMID 35688268)
- obeticholic acid inhibits the reaction [[Methamphetamine results in decreased regulation of bile acid metabolic process] which results in decreased abundance of taurohyodeoxycholic acid], in Cecum (PMID 35688268)
- obeticholic acid inhibits the reaction [[Methamphetamine results in decreased regulation of bile acid metabolic process] which results in decreased abundance of tauromuricholic acid], in Cecum (PMID 35688268)
- obeticholic acid inhibits the reaction [[Methamphetamine results in decreased regulation of bile acid metabolic process] which results in decreased abundance of Ursodeoxycholic Acid], in Cecum (PMID 35688268)
- obeticholic acid inhibits the reaction [[Methamphetamine results in decreased regulation of bile acid metabolic process] which results in increased abundance of Bile Acids and Salts], in Serum (PMID 35688268)
- obeticholic acid inhibits the reaction [[Methamphetamine results in decreased regulation of bile acid metabolic process] which results in increased abundance of Bile Acids and Salts], in Liver (PMID 35688268)
- obeticholic acid promotes the reaction [Methamphetamine results in decreased regulation of bile acid metabolic process], in Cecum (PMID 35688268)
- obeticholic acid promotes the reaction [[Methamphetamine results in decreased regulation of bile acid metabolic process] which results in increased abundance of Taurochenodeoxycholic Acid], in Cecum (PMID 35688268)
- obeticholic acid promotes the reaction [[Methamphetamine results in decreased regulation of bile acid metabolic process] which results in increased abundance of tauromuricholic acid], in Cecum (PMID 35688268)
- obeticholic acid promotes the reaction [[Methamphetamine results in decreased regulation of bile acid metabolic process] which results in increased abundance of ursodoxicoltaurine], in Cecum (PMID 35688268)
- obeticholic acid results in decreased regulation of bile acid metabolic process, in Cecum (PMID 35688268)
- [obeticholic acid results in decreased regulation of bile acid metabolic process] which results in decreased abundance of 3,7-dihydroxy-12-oxocholanoic acid, in Cecum (PMID 35688268)
- [obeticholic acid results in decreased regulation of bile acid metabolic process] which results in decreased abundance of 3-hydroxy-7,12-diketocholanoic acid, in Cecum (PMID 35688268)
- [obeticholic acid results in decreased regulation of bile acid metabolic process] which results in decreased abundance of 7,12-dihydroxy-3-oxocholanic acid, in Cecum (PMID 35688268)
- [obeticholic acid results in decreased regulation of bile acid metabolic process] which results in decreased abundance of 7-ketodeoxycholic acid, in Cecum (PMID 35688268)
- [obeticholic acid results in decreased regulation of bile acid metabolic process] which results in decreased abundance of 7-ketolithocholic acid, in Cecum (PMID 35688268)
- [obeticholic acid results in decreased regulation of bile acid metabolic process] which results in decreased abundance of Cholic Acid, in Cecum (PMID 35688268)
- [obeticholic acid results in decreased regulation of bile acid metabolic process] which results in decreased abundance of Glycodeoxycholic Acid, in Cecum (PMID 35688268)
- [obeticholic acid results in decreased regulation of bile acid metabolic process] which results in decreased abundance of glycoursodeoxycholic acid, in Cecum (PMID 35688268)
- [obeticholic acid results in decreased regulation of bile acid metabolic process] which results in decreased abundance of norcholic acid, in Cecum (PMID 35688268)
- [obeticholic acid results in decreased regulation of bile acid metabolic process] which results in decreased abundance of ursocholic acid, in Cecum (PMID 35688268)
- [obeticholic acid results in decreased regulation of bile acid metabolic process] which results in increased abundance of 12-ketolithocholic acid, in Cecum (PMID 35688268)
- [obeticholic acid results in decreased regulation of bile acid metabolic process] which results in increased abundance of 23-nordeoxycholic acid, in Cecum (PMID 35688268)
- [obeticholic acid results in decreased regulation of bile acid metabolic process] which results in increased abundance of 3-oxocholan-24-oic acid, in Cecum (PMID 35688268)
- [obeticholic acid results in decreased regulation of bile acid metabolic process] which results in increased abundance of allocholic acid, in Cecum (PMID 35688268)
- [obeticholic acid results in decreased regulation of bile acid metabolic process] which results in increased abundance of Chenodeoxycholic Acid, in Cecum (PMID 35688268)
- [obeticholic acid results in decreased regulation of bile acid metabolic process] which results in increased abundance of Glycochenodeoxycholic Acid, in Cecum (PMID 35688268)
- [obeticholic acid results in decreased regulation of bile acid metabolic process] which results in increased abundance of glycolithocholic acid, in Cecum (PMID 35688268)
- [obeticholic acid results in decreased regulation of bile acid metabolic process] which results in increased abundance of hyodeoxycholic acid, in Cecum (PMID 35688268)
- [obeticholic acid results in decreased regulation of bile acid metabolic process] which results in increased abundance of Lithocholic Acid, in Cecum (PMID 35688268)
- [obeticholic acid results in decreased regulation of bile acid metabolic process] which results in increased abundance of muricholic acid, in Cecum (PMID 35688268)
- [obeticholic acid results in decreased regulation of bile acid metabolic process] which results in increased abundance of sulfolithocholic acid, in Cecum (PMID 35688268)
- [obeticholic acid results in decreased regulation of bile acid metabolic process] which results in increased abundance of Taurochenodeoxycholic Acid, in Cecum (PMID 35688268)
- [obeticholic acid results in decreased regulation of bile acid metabolic process] which results in increased abundance of Taurocholic Acid, in Cecum (PMID 35688268)
- [obeticholic acid results in decreased regulation of bile acid metabolic process] which results in increased abundance of Taurodeoxycholic Acid, in Cecum (PMID 35688268)
- [obeticholic acid results in decreased regulation of bile acid metabolic process] which results in increased abundance of taurohyodeoxycholic acid, in Cecum (PMID 35688268)
- [obeticholic acid results in decreased regulation of bile acid metabolic process] which results in increased abundance of Taurolithocholic Acid, in Cecum (PMID 35688268)
- [obeticholic acid results in decreased regulation of bile acid metabolic process] which results in increased abundance of tauromuricholic acid, in Cecum (PMID 35688268)
- [obeticholic acid results in decreased regulation of bile acid metabolic process] which results in increased abundance of Ursodeoxycholic Acid, in Cecum (PMID 35688268)
- [obeticholic acid results in decreased regulation of bile acid metabolic process] which results in increased abundance of ursodoxicoltaurine, in Cecum (PMID 35688268)
- obeticholic acid inhibits the reaction [Dietary Fats results in decreased triglyceride homeostasis], in Liver (PMID 30745416)
- obeticholic acid inhibits the reaction [Dietary Fats results in decreased triglyceride homeostasis], in Serum (PMID 30745416)
- obeticholic acid inhibits the reaction [[Dietary Fats results in decreased triglyceride homeostasis] which results in increased abundance of Triglycerides], in Liver (PMID 30745416)
- obeticholic acid inhibits the reaction [[Dietary Fats results in decreased triglyceride homeostasis] which results in increased abundance of Triglycerides], in Serum (PMID 30745416)
- obeticholic acid inhibits the reaction [[Methionine deficiency co-treated with Choline deficiency] results in decreased triglyceride homeostasis], in Liver (PMID 30745416)
- obeticholic acid inhibits the reaction [[[Methionine deficiency co-treated with Choline deficiency] results in decreased triglyceride homeostasis] which results in increased abundance of Triglycerides], in Liver (PMID 30745416)
